TTTY14 (Homo sapiens): relations recorded in Comparative Toxicogenomics Database
This database curates links between chemicals and genes. Its gene-to-gene pairs are inferred by rule, often only because both genes are linked to the same chemical, so the cited papers may not show a direct effect.

TTTY14 has its expression controlled by INS [PMID 28628672]; TP53 [PMID 19946333].
TTTY14 is affected by 3-isobutyl-1-methyl-7H-xanthine [PMID 28628672]; Resveratrol [PMID 23557933]; Vitamin E [PMID 19244175]; acrylamide [PMID 32763439]; aflatoxin B1 [PMID 27153756]; benzo[a]pyrene [PMID 22316170, 27901495]; bisphenol A [PMID 28628672, 31601247]; copper(II) sulfate [PMID 19549813]; dexamethasone [PMID 28628672]; fulvestrant [PMID 31601247]; indometacin [PMID 28628672]; valproic acid [PMID 29154799].